STM_v1_0: Murein lpp biosynthesis
Organism: Salmonella enterica subsp. enterica serovar Typhimurium str. LT2
5 reactions and 5 genes.

1. L,D-transpeptidase (MUREINLPPTP)
   Lipoprotein + Two linked disacharide pentapeptide murein units (uncrosslinked, middle of chain) → D-Alanine + Braun lipoprotein conjugated with murein  (periplasm)
   Genes: ybiS or ycfS or ynhG
   MetaNetX MNXR101767

2. Glyceryl Transferase - murein (PROLPPGT160)
   Phosphatidylglycerol (dihexadecanoyl, n-C16:0) + Braun prolipoprotein → 2-Acyl-sn-glycero-3-phosphoglycerol (n-C16:0) + Glyceryl Braun prolipoprotein  (cytosol)
   Genes: lgt
   MetaNetX MNXR103194

3. O-acyl Transferase - murein (PROLPPOATPE160)
   Glyceryl Braun prolipoprotein + Phosphatidylethanolamine (dihexadecanoyl, n-C16:0) → 2-Acyl-sn-glycero-3-phosphoethanolamine (n-C16:0) + Diglyceride Braun prolipoprotein  (cytosol)
   MetaNetX MNXR103195

4. Lpp signal peptidase - murein (APOLPPS)
   Diglyceride Braun prolipoprotein [cytosol] + H2O [cytosol] → Braun apolipoprotein [periplasm] + Braun lipoprotein signal peptide [periplasm]
   Genes: lspA
   MetaNetX MNXR95890

5. O-acyl Transferase - murein (PROLPPOATPG160)
   Glyceryl Braun prolipoprotein + Phosphatidylglycerol (dihexadecanoyl, n-C16:0) → 2-Acyl-sn-glycero-3-phosphoglycerol (n-C16:0) + Diglyceride Braun prolipoprotein  (cytosol)
   MetaNetX MNXR103196